Pathway: pentose phosphate pathway
Organism: Acinetobacter baumannii (strain ACICU)

Class: Carbohydrate degradation

Sub-pathway: D-ribose 5-phosphate from D-ribulose 5-phosphate (non-oxidative stage)
Step 1 of 1: Ribose-5-phosphate isomerase A, gene rpiA (ACICU_02026), UniProt B2I2V7, EC 5.3.1.6
  aldehydo-D-ribose 5-phosphate = D-ribulose 5-phosphate [RHEA:14657]
  Function: Catalyzes the reversible conversion of ribose-5-phosphate to ribulose 5-phosphate.
  Evidence for the pathway: by sequence model
